Curated chemical-gene interactions, Comparative Toxicogenomics Database
Organism: organism not stated

Interactions in context:
- the compound binds to and results in decreased activity of HRH1 protein (PMID 10071518, 11291777, 15850951)

Effects on cell and tissue processes:
- the compound results in decreased histamine secretion mediated by immunoglobulin, in Basophils (PMID 1355426)

Compound: Cetirizine (MeSH D017332)
